L-isoleucine biosynthesis in Proteus mirabilis (strain HI4320)

Class: Amino-acid biosynthesis

Sub-pathway: L-isoleucine from 2-oxobutanoate
Step 2 of 4: Ketol-acid reductoisomerase (NADP(+)), gene ilvC (PMI3305), UniProt B4F1U6, EC 1.1.1.86
  (2R)-2,3-dihydroxy-3-methylbutanoate + NADP(+) = (2S)-2-acetolactate + NADPH + H(+) [RHEA:22068]
  (2R,3R)-2,3-dihydroxy-3-methylpentanoate + NADP(+) = (S)-2-ethyl-2-hydroxy-3-oxobutanoate + NADPH + H(+) [RHEA:13493]
  Cofactors: Mg(2+)
  Evidence for the pathway: by sequence model
Step 3 of 4: Dihydroxy-acid dehydratase, gene ilvD (PMI3302), UniProt B4F1U3, EC 4.2.1.9
  (2R)-2,3-dihydroxy-3-methylbutanoate => 3-methyl-2-oxobutanoate + H2O [RHEA:24809]
  (2R,3R)-2,3-dihydroxy-3-methylpentanoate => (S)-3-methyl-2-oxopentanoate + H2O [RHEA:27694]
  Cofactors: [2Fe-2S] cluster, Mg(2+)
  Evidence for the pathway: by sequence model
